Enrichment of the neuroinflammatory pathway in microglia in cluster 1, based on the DEGs between cluster 1 and clusters 2–5
Methamphetamine Increases the Proportion of SIV-Infected Microglia/Macrophages, Alters Metabolic Pathways, and Elevates Cell Death Pathways: A Single-Cell Analysis. Meng Niu, et al. Viruses. 2020 Nov;12(11):1297. PMC7697917, F11

Enrichment of the neuroinflammatory pathway in microglia in cluster 1, based on the DEGs between cluster 1 and clusters 2–5. Cluster 1 is comprised predominately of cells from SIVE animals. The pink border indicates molecules with expression data, and the double border indicates a group or complex of molecules. Orange fill indicates increased expression, green decreased expression. Figure adapted from an IPA-generated diagram.

Possible Homo sapiens genes, matched automatically to the figure's text: IL34, TNF, CS, IRF7, IFNE, IL6, IL4, CRP, MAPT
